Chrm5 (MGI:MGI:109248)
Organism: Mus musculus
Type: Gene Ontology causal activity model

Annotated activities:
- Chrm5 has extracellularly glycine-gated chloride channel activity [PMID 11756520]
- Chrm5 acts causally upstream of or within transmission of nerve impulse [PMID 11756520]
- Chrm5 acts causally upstream of or within regulation of dopamine secretion [PMID 11756520]